Belantamab (USAN/INN)
KEGG drug D11594

## Properties
* Formula: C6484H10008N1728O2030S44
* Exact mass: 145968.0726
* Mol weight: 146058.14
* Type: Peptide Monoclonal antibody
* Sequence: (Heavy chain) QVQLVQSGAE VKKPGSSVKV SCKASGGTFS NYWMHWVRQA PGQGLEWMGA TYRGHSDTYY NQKFKGRVTI TADKSTSTAY MELSSLRSED TAVYYCARGA IYDGYDVLDN WGQGTLVTVS SASTKGPSVF PLAPSSKSTS GGTAALGCLV KDYFPEPVTV SWNSGALTSG VHTFPAVLQS SGLYSLSSVV TVPSSSLGTQ TYICNVNHKP SNTKVDKKVE PKSCDKTHTC PPCPAPELLG GPSVFLFPPK PKDTLMISRT PEVTCVVVDV SHEDPEVKFN WYVDGVEVHN AKTKPREEQY NSTYRVVSVL TVLHQDWLNG KEYKCKVSNK ALPAPIEKTI SKAKGQPREP QVYTLPPSRD ELTKNQVSLT CLVKGFYPSD IAVEWESNGQ PENNYKTTPP VLDSDGSFFL YSKLTVDKSR WQQGNVFSCS VMHEALHNHY TQKSLSLSPG K (Light chain) DIQMTQSPSS LSASVGDRVT ITCSASQDIS NYLNWYQQKP GKAPKLLIYY TSNLHSGVPS RFSGSGSGTD FTLTISSLQP EDFATYYCQQ YRKLPWTFGQ GTKLEIKRTV AAPSVFIFPP SDEQLKSGTA SVVCLLNNFY PREAKVQWKV DNALQSGNSQ ESVTEQDSKD STYSLSSTLT LSKADYEKHK VYACEVTHQG LSSPVTKSFN RGEC (Disulfide bridge: H22-H96, H148-H204, H224-L214, H230-H'230, H233-H'233, H265-H325, H371-H429, H'22-H'96, H'148-H'204, H'224-L'214, H'265-H'325, H'371-H'429, L23-L88, L134-L194, L'23-L'88, L'134-L'194)

## Efficacy
* Antineoplastic, Anti-TNFRSF17 antibody

## Targets
* TNFRSF17 (BCMA, CD269)

## Pathways of the targets
* Cytokine-cytokine receptor interaction (hsa04060)
* Intestinal immune network for IgA production (hsa04672)

## Classification
* Target-based classification of drugs > Signaling molecules and receptors > Cytokine receptors > Tumor necrosis factor receptors > TNFRSF17 (BCMA, CD269)

## Comment
* Treatment of multiple myeloma

## Cross-references
* PubChem: 405226461
